RHEA:82415: L-cysteine + pyruvate = 2-oxo-3-sulfanylpropanoate + L-alanine

Left side:
- L-cysteine [L-cysteine zwitterion]: CHEBI:35235; formula C3H7NO2S, charge 0; SMILES [NH3+][C@@H](CS)C(=O)[O-]
- pyruvate: CHEBI:15361; formula C3H3O3, charge -1; SMILES CC(=O)C(=O)[O-]
Right side:
- 2-oxo-3-sulfanylpropanoate [3-mercaptopyruvate]: CHEBI:57678; formula C3H3O3S, charge -1; SMILES O=C([O-])C(=O)CS
- L-alanine [L-alanine zwitterion]: CHEBI:57972; formula C3H7NO2, charge 0; SMILES C[C@H]([NH3+])C(=O)[O-]
Reaction SMILES (left to right): [NH3+][C@@H](CS)C(=O)[O-].CC(=O)C(=O)[O-]>>O=C([O-])C(=O)CS.C[C@H]([NH3+])C(=O)[O-]
Status: approved, chemically balanced.
Gene Ontology function: GO:0047635 L-alanine:oxo-acid transaminase activity
Specific form of: a 2-oxocarboxylate + L-alanine = an L-alpha-amino acid + pyruvate (RHEA:19953)

Enzymes curated in Swiss-Prot (1 proteins, 1 organisms):
- Aedes aegypti (Yellowfever mosquito) (Culex aegypti): HKT, 3-hydroxykynurenine transaminase (Q0IG34; experimental; PMID:12220660)

Literature: PMID:12220660
